Relations of Homo sapiens CYP4F12 in Recon X, through Pathway Commons
These relations were computed from reaction records, so a cited paper may support only one of the underlying steps.

CYP4F12 catalyses a step that follows the step catalysed by ACSL1 [PMID 9694844, 9784915]; ACSL3 [PMID 9694844, 9784915]; ACSL4 [PMID 9694844, 9784915]; ACSL5 [PMID 9694844, 9784915]; EPHX1; HSD17B2 [PMID 8099587, 9380738]; HSD17B7 [PMID 9380738, 12732193]; SLC27A2 [PMID 9694844, 9784915]; STS [PMID 2668275, 6957717, 10337002, 12038704].
CYP4F12 catalyses a step that precedes the step catalysed by ACSL1 [PMID 9694844, 9784915]; ACSL3 [PMID 9694844, 9784915]; ACSL4 [PMID 9694844, 9784915]; ACSL5 [PMID 9694844, 9784915]; EPHX1; SLC27A2 [PMID 9694844, 9784915].
CYP4F12 controls consumption of 17beta-estradiol [PMID 9380738]; an unidentified compound [PMID 15579107]; arachidonate [PMID 8651708, 11162607, 15579107]; benzo[a]pyrene; dibenzo[a,l]pyrene; estrone [PMID 10337002, 12038704]; leukotriene B4(1-) [PMID 8026587, 8486631, 15145985, 15579107].
CYP4F12 controls production of 11,12-EET [PMID 8651708]; 14,15-EET [PMID 8651708]; 16alpha-hydroxyestrone [PMID 10337002, 12038704]; 2-hydroxy-17beta-estradiol [PMID 9380738]; 5,6-EET [PMID 8651708]; 8,9-EET [PMID 8651708]; FAD [PMID 8651708].